Signaling events mediated by Stem cell factor receptor (c-Kit)
Signed pathway graph from NCI-PID. Organism: Homo sapiens.

- CREBBP activates transcription of (+) EPOR; KIT; BCL2
- GTP activates or gives rise to (+) HRAS; GDP
- HRAS activates or gives rise to (+) RAF1; HRAS; GDP
- RAF1 activates or gives rise to (+) MAP2K1
- LYN promotes (+) cell migration (process)
- SHC/GRAP2 is a complex of GRAP2, SHC1
- SHC/GRAP2 activates or gives rise to (+) GDP
- PI-4-5-P2 activates or gives rise to (+) PIP3
- PTEN inhibits (-) PIP3
- HRAS/SPRED1 is a complex of HRAS, SPRED1
- HRAS/SPRED2 is a complex of HRAS, SPRED2
- SCF/KIT is a complex of Gleevec, PTPN6, SHP2, PKC, KIT, KITLG
- SCF/KIT activates or gives rise to (+) LYN/TEC/p62DOK; GRB10; SNAI2; SH2B3; MAPK8; PTPRO; PI3K; JAK2; STAP1; SHC/GRB2/SOS1; RPS6KB1; GAB1; APS; MATK; STAT3; FER
- SCF/KIT promotes (+) protein ubiquitination (process)
- FER activates or gives rise to (+) STAT5A
- STAT3 (dimer) is a complex of STAT3
- STAT3 (dimer) activates or gives rise to (+) STAT3 (dimer)
- STAT3 (dimer) promotes (+) positive regulation of cell proliferation (process); cell motility (process)
- MATK suppresses (-) cell migration (process)
- APS promotes (+) actin filament polymerization (process)
- GAB1 activates or gives rise to (+) CRKL
- GAB1 inhibits (-) PIP3
- CRKL activates or gives rise to (+) MAP4K1
- CBL/CRKL is a complex of CBL, CRKL
- CBL/CRKL/GRB2 is a complex of GRB2, CBL/CRKL
- CBL/CRKL/GRB2 promotes (+) protein ubiquitination (process)
- SHC/GRB2/SOS1 is a complex of SOS1, GRB2, SHC1
- SHC/GRB2/SOS1 activates or gives rise to (+) GDP
- PTPRO promotes (+) megakaryocyte differentiation (process)
- MAPK8 activates or gives rise to (+) MAPK8
- MAPK8 promotes (+) cell proliferation (process)
- SNAI2 promotes (+) response to radiation (process)
- GRB10 activates or gives rise to (+) AKT1
- GRB2/SOCS1/VAV1 is a complex of SCF/KIT, VAV1, SOCS1, GRB2
- GRB2/SOCS1/VAV1 activates or gives rise to (+) GDP
- LYN/TEC/p62DOK is a complex of DOK1, TEC, LYN
- LYN/TEC/p62DOK activates or gives rise to (+) LYN/TEC/p62DOK
- STAT1 (dimer) is a complex of STAT1
- STAT1 (dimer) activates or gives rise to (+) STAT1 (dimer)
- STAT1 (dimer) activates transcription of (+) EPOR; KIT; BCL2
- STAT1 (dimer) promotes (+) positive regulation of cell proliferation (process); cell motility (process)
- SCF/KIT/EPO/EPOR is a complex of KIT, KITLG, EPOR, EPO
- SCF/KIT/EPO/EPOR activates or gives rise to (+) JAK2
- JAK2 activates or gives rise to (+) STAT5A; STAT1
- STAT5A (dimer) is a complex of STAT5A
- STAT5A (dimer) activates or gives rise to (+) STAT5A (dimer)
- STAT5A (dimer) promotes (+) positive regulation of cell proliferation (process); cell motility (process)
- STAP1/STAT5A (dimer) is a complex of STAT5A (dimer), STAP1
- AKT1 activates or gives rise to (+) BAD; GSK3B; RPS6KB1; FOXO3
- RPS6KB1 activates or gives rise to (+) RPS6KB1; PI3K; MITF
- MITF activates or gives rise to (+) MITF
- PI3K activates or gives rise to (+) PIP3; PI3K Class2 beta polypeptide
- PI3K promotes (+) cell migration (process)
- PI3K Class2 beta polypeptide activates or gives rise to (+) PIP3; PI3K Class2 beta polypeptide; PI3K
- PIP3 activates or gives rise to (+) PDPK1
- PDPK1 activates or gives rise to (+) AKT1
- MAP2K1 activates or gives rise to (+) MAPK3; MAP2K2
- MAP2K2 activates or gives rise to (+) MAPK3; MAP2K2; MAP2K1
- MAPK3 activates or gives rise to (+) MAPK3
- MAPK3 promotes (+) positive regulation of transcription (process)

Genes (49): AKT1, BAD, BCL2, CBL, CREBBP, CRKL, DOK1, EPO, EPOR, FER, FOXO3, GAB1, GRAP2, GRB10, GRB2, GSK3B, HRAS, JAK2, KIT, KITLG, LYN, MAP2K1, MAP2K2, MAP4K1, MAPK3, MAPK8, MATK, MITF, PDPK1, PRRT2, PTEN, PTPN11, PTPN6, PTPRO, RAF1, RPS6KB1, SH2B3, SHC1, SNAI2, SOCS1, SOS1, SPRED1, SPRED2, STAP1, STAT1, STAT3, STAT5A, TEC, VAV1